Pathway figure: Working model of KDM6B inhibition in neuroblastoma
Paper: KDM6B promotes activation of the oncogenic CDK4/6-pRB-E2F pathway by maintaining enhancer activity in MYCN-amplified neuroblastoma. Alexandra D’Oto, et al. Nat Commun. 2021;12:7204. PMC8664842, F8
Possible Homo sapiens genes, matched automatically to the figure's text: CCND1, CDK6, CDK4, E2F1, CTCF, KDM6B, MYCN, CDKN2A, EZH2

Caption: a Upon stimulation by mitogens, KDM6B is recruited to chromatin to maintain the low levels of H3K27me3 at the distal regulatory enhancer regions marked by H3K4me1 overlapping with the CTCF-/BORIS-binding sites, which loops and physically interacts with E2F that binds at the promoter of target genes, together with associated transcriptional machinery including RNA polymerase II and mediators, driving the MYCN and E2F transcriptome. b When inhibited by CDK4/6 inhibitor, the inhibitory pRB complexes with HDAC to suppress gene transcription. When KDM6B is inhibited by GSK-J4, the H3K27me3 will accumulate at the distal regions to displace the H3K4me1 modifier KMT2 and evicts the transcription activators of promoter–enhancer, leading to the downregulation of MYCN and E2F transcriptome. c A network composed by MYCN, E2F, EZH2, and KDM6B regulates the cell proliferation and differentiation of neuroblastoma.
